Caption: Model of the feedback regulation of AMPK by protein acetylation. AMPK phosphorylates and inhibits ACC, thus increasing acetyl-CoA cellular level and promoting KAT-mediated protein acetylation. Acetylation of liver kinase B1 (LKB1) inhibits the ability of LKB1 to activate AMPK. AMPK also promotes synthesis of NAD+, thus activating SIRT1 and other sirtuins and promoting protein deacetylation. SIRT1 deacetylates and activates LKB1, resulting in AMPK activation. Arrows denote activation, t-bars denote inhibition, and dashed arrow indicates multistep pathway.
Paper: Reciprocal Regulation of AMPK/SNF1 and Protein Acetylation. Ales Vancura, et al. Int J Mol Sci. 2018 Nov;19(11):3314. PMC6274705, F2
Pathway figure: The feedback regulation of AMPK by protein acetylation
